MNXR95513: N-acetyllactosaminide beta-1,3-N-acetylglucosaminyltransferase, Golgi apparatus

Reaction: UDP + Keratan sulfate II biosynthesis, precursor 5 = UDP-N-acetyl-alpha-D-glucosamine + Keratan sulfate II biosynthesis, precursor 4
Not balanced or not checked.

The same reaction in each source database:
- BiGG AG13T17g (N-acetyllactosaminide beta-1,3-N-acetylglucosaminyltransferase, Golgi apparatus): H+ + Keratan sulfate II biosynthesis, precursor 5 + UDP C9H11N2O12P2 = Keratan sulfate II biosynthesis, precursor 4 + UDP-N-acetyl-D-glucosamine
